ASTN1
Organism: Homo sapiens
Protein name: Astrotactin-1

Ligands in cell-cell communication lists:
1. CDH2 (Cadherin-2): listed by ConnectomeDB2025; inferred from the human pair; PMID 30262652